Candidate Homo sapiens genes, from OCR of the figure and alias matching: TLR4, KLF7, IL6

Caption: Schematic diagram: KLF7 plays an important role in the activation of FFA/TLR4/IL-6 inflammatory signaling pathways in obesity.
Paper: The Effect and Mechanism of KLF7 in the TLR4/NF-κB/IL-6 Inflammatory Signal Pathway of Adipocytes. Meixiu Zhang, et al. Mediators Inflamm. 2018;2018:1756494. PMC6287150, F7
Pathway figure: Schematic diagram: KLF7 plays an important role in the activation of FFA/TLR4/IL-6 inflammatory signaling pathways in obesity
